Drug: Carbomer 941 (NF)
KEGG drug D03396
Also called: Polyacrylic acid

Properties
  Formula: (C3H4O2)n

Efficacy
  Pharmaceutic aid (emulsifying, suspending)

Comment
  The viscosity of a neutralized 0.5 percent aqueous dispersion of Carbomer 941 is between 4,000 and 11,000 centipoises.
  Polymer of 2-propenoic acid, cross-linked with allyl ethers of pentaerythritol. Molecular weight is approximately 1,250,000.

Cross-references
  PubChem: 47205837
  LigandBox: D03396
